MNXR116526: phosphatidylglycerol phospholipase C activity

Reaction: 2 H(+) (MNXM1) + sn-glycerol 3-phosphate (MNXM66) + a 1,2-diacyl-sn-glycerol (MNXM738562) = phosphatidylglycerol 12:0 (MNXM730279) + H2O (WATER)
Mass and charge balanced.
Compounds:
- H(+) (MNXM1; mnx:PROTON), H, charge 1, SMILES [H+]
- sn-glycerol 3-phosphate (MNXM66; chebi:57597), C3H7O6P, charge -2, SMILES O=P([O-])([O-])OC[C@H](O)CO
- a 1,2-diacyl-sn-glycerol (MNXM738562; metacycM:DIACYLGLYCEROL), C5H6O5*2, charge 0, SMILES [*]C(=O)OC[C@H](CO)OC([*])=O
- phosphatidylglycerol 12:0 (MNXM730279; chebi:73879), C8H13O10P*2, charge 0, SMILES [*]C(=O)OC[C@H](COP(=O)(O)OC[C@@H](O)CO)OC([*])=O
- H2O (WATER; mnx:WATER), H2O, charge 0, SMILES [H]O[H]
EC numbers: 3.1.4

The same reaction in each source database:
- MetaCyc RXN-10807 (phosphatidylglycerol phospholipase C activity): a phosphatidylglycerol + H2O => a 1,2-diacyl-sn-glycerol + sn-glycerol 3-phosphate + H+
